Pathway: CTP biosynthesis via salvage pathway
Organism: Ligilactobacillus salivarius (strain UCC118) (Lactobacillus salivarius)

Class: Pyrimidine metabolism

Sub-pathway: CTP from cytidine
Step 1 of 3: Uridine kinase, gene udk (LSL_0816), UniProt Q1WTY6, EC 2.7.1.48
  uridine + ATP = UMP + ADP + H(+) [RHEA:16825]
  cytidine + ATP = CMP + ADP + H(+) [RHEA:24674]
  Location: Cytoplasm
  Evidence for the pathway: by sequence model
